One lipid class (a kind of Fatty acyl-carnitines), from SwissLipids.
SMILES: C([C@@H](CC([O-])=O)OC(=O)*)[N+](C)(C)C

The entry described above is Methyl-branched fatty acyl-carnitines.